ERR2 (SGD:S000006202)
Organism: Saccharomyces cerevisiae S288C
Type: Gene Ontology causal activity model

Annotated activities:
- ERR2 has no recorded biological process [GO_REF:0000015]
- ERR2 has phosphopyruvate hydratase activity [PMID 7785338]
Other statements:
- ERR2 has no recorded location [GO_REF:0000015]